Smallbone2013 - Yeast metabolic model with modular rate law (BioModels BIOMD0000000472): genome-scale metabolic model of Saccharomyces cerevisiae S288C

The model has 282 reactions, 657 metabolites and 0 genes. Metabolites by compartment: cell 650, extracellular 7.
The model assigns no subsystems; reactions are grouped by the KEGG pathway of their KEGG reaction, so a group may be only a fragment of its pathway.

Subsystems (reactions, genes):
- Reactions with no subsystem: 87, 0
- Purine metabolism: 24, 0
- Aminoacyl-tRNA biosynthesis: 20, 0
- Phenylalanine, tyrosine and tryptophan biosynthesis: 16, 0
- Pyrimidine metabolism: 13, 0
- Glycine, serine and threonine metabolism: 12, 0
- Valine, leucine and isoleucine biosynthesis: 11, 0
- One carbon pool by folate: 11, 0
- Glycerophospholipid metabolism: 10, 0
- Carbon fixation pathways in prokaryotes: 10, 0
- Cysteine and methionine metabolism: 10, 0
- Alanine, aspartate and glutamate metabolism: 10, 0
- Lysine biosynthesis: 9, 0
- Steroid biosynthesis: 9, 0
- Histidine metabolism: 8, 0
- Methane metabolism: 8, 0
- Pyruvate metabolism: 7, 0
- Terpenoid backbone biosynthesis: 7, 0
- Transport reactions: 7, 0
- Citrate cycle (TCA cycle): 6, 0
- Riboflavin metabolism: 5, 0
- Arginine and proline metabolism: 5, 0
- Carbon fixation in photosynthetic organisms: 5, 0
- Glyoxylate and dicarboxylate metabolism: 4, 0
- Glycolysis / Gluconeogenesis: 4, 0
- Valine, leucine and isoleucine degradation: 4, 0
- Starch and sucrose metabolism: 3, 0
- Lysine degradation: 3, 0
- Sphingolipid metabolism: 3, 0
- Glutathione metabolism: 3, 0
- Glucosinolate biosynthesis: 3, 0
- Amino sugar and nucleotide sugar metabolism: 3, 0
- Glycerolipid metabolism: 2, 0
- Pantothenate and CoA biosynthesis: 2, 0
- Sulfur metabolism: 2, 0
- Streptomycin biosynthesis: 2, 0
- Fructose and mannose metabolism: 2, 0
- Inositol phosphate metabolism: 2, 0
- Pentose and glucuronate interconversions: 2, 0
- Fatty acid biosynthesis: 1, 0
- Tetracycline biosynthesis: 1, 0
- Aflatoxin biosynthesis: 1, 0
- Propanoate metabolism: 1, 0
- Folate biosynthesis: 1, 0
- N-Glycan biosynthesis: 1, 0
- Porphyrin and chlorophyll metabolism: 1, 0
- Cyanoamino acid metabolism: 1, 0
- Butirosin and neomycin biosynthesis: 1, 0
- Synthesis and degradation of ketone bodies: 1, 0
- Butanoate metabolism: 1, 0
- Phenylalanine metabolism: 1, 0
- Tropane, piperidine and pyridine alkaloid biosynthesis: 1, 0
- Pentose phosphate pathway: 1, 0
- Sesquiterpenoid and triterpenoid biosynthesis: 1, 0
- Ubiquinone and other terpenoid-quinone biosynthesis: 1, 0
- Tyrosine metabolism: 1, 0
- Novobiocin biosynthesis: 1, 0
- Isoquinoline alkaloid biosynthesis: 1, 0
- Galactose metabolism: 1, 0

Biomass reaction growth: 1.1348 (1->3)-beta-D-glucan + 0.046 AMP + 59.276 ATP + 0.0447 CMP + 0.0036 dAMP + 0.0024 dCMP + 0.0024 dGMP + 0.0036 dTMP + 0.5185 glycogen + 0.046 GMP + 0.8079 mannan + 0.00099 riboflavin + 0.02 sulphate + 0.0234 trehalose + 0.0599 UMP + 1.1348 (1->6)-beta-D-glucan + 0.4588 Ala-tRNA(Ala) + 0.1607 Arg-tRNA(Arg) + 0.1017 Asn-tRNA(Asn) + 0.2975 Asp-tRNA(Asp) + 0.0066 Cys-tRNA(Cys) + 0.1054 Gln-tRNA(Gln) + 0.3018 Glu-tRNA(Glu) + 0.2904 Gly-tRNA(Gly) + 0.0663 His-tRNA(His) + 0.1927 Ile-tRNA(Ile) + 0.2964 Leu-tRNA(Leu) + 0.2862 Lys-tRNA(Lys) + 0.0507 Met-tRNA(Met) + 0.1339 Phe-tRNA(Phe) + 0.1647 Pro-tRNA(Pro) + 0.00039 phosphatidyl-L-serine + 0.001583 1-phosphatidyl-1D-myo-inositol + 0.1854 Ser-tRNA(Ser) + 0.1914 Thr-tRNA(Thr) + 0.0284 Trp-tRNA(Trp) + 0.102 Tyr-tRNA(Tyr) + 0.2646 Val-tRNA(Val) + 5.6e-05 14-demethyllanosterol + 0.000538625 inositol-P-ceramide D (C24) + 9.6e-05 episterol + 0.000125 ergosta-5,7,22,24(28)-tetraen-3beta-ol + 0.0056 ergosterol + 0.000812 ergosterol ester + 0.000892667 (S)-3-methyl-2-oxopentanoate + 0.000114 fecosterol + 3.2e-05 lanosterol + 0.00288 phosphatidylcholine + 0.000697 phosphatidylethanolamine + 0.000781 triglyceride + 1.5e-05 zymosterol => 59.276 ADP + 58.7 phosphate + 0.4588 tRNA(Ala) + 0.1607 tRNA(Arg) + 0.1017 tRNA(Asn) + 0.2975 tRNA(Asp) + 0.0066 tRNA(Cys) + 0.1054 tRNA(Gln) + 0.3018 tRNA(Glu) + 0.2904 tRNA(Gly) + 0.0663 tRNA(His) + 0.1927 tRNA(Ile) + 0.2964 tRNA(Leu) + 0.2862 tRNA(Lys) + 0.0507 tRNA(Met) + 0.1339 tRNA(Phe) + 0.1647 tRNA(Pro) + 0.1854 tRNA(Ser) + 0.1914 tRNA(Thr) + 0.0284 tRNA(Trp) + 0.102 tRNA(Tyr) + 0.2646 tRNA(Val)